HINFP: pathway-derived functional interactions
Reactome functional interaction network. Organism: Homo sapiens.

- HINFP is acted on by [expression control] MAX, NRF1, USF1.